AATF (apoptosis antagonizing transcription factor)
Signalling relations curated in SPIKE. Organism: Homo sapiens.

- Interacts with: CHEK1 (Y2H) [PMID 17145710, 17157788]; LDOC1 (IP) [PMID 16189514]; CHEK2 (Y2H) [PMID 17145710, 17157788]; POLR2J (Y2H) [PMID 10783144]; RB1 (IP) [PMID 16189514]; RBBP8 (IP) [PMID 10783144, 16189514]; RELA (Y2H) [PMID 17145710, 17157788]; ATM (Y2H) [PMID 17145710]; ATR (Y2H) [PMID 17145710]; MAPT [PMID 14697667]; DAZAP2 (IP) [PMID 16189514, 16713569]; MPHOSPH6 (IP) [PMID 16189514]; SP1 (IP) [PMID 12847090]; PALS2 (Y2H) [PMID 15231747]; SFRP1 [PMID 17157788]